Organism: Oryza sativa

Steps in order:

Step 1: Galactokinase
D-galactose is converted to alpha-D-galactose 1-phosphate by enzymatic activity of galactokinase.
Reaction: ATP + Gal → Gal1P + ADP
Location: cytosol
Catalyst: GHMP kinases ATP-binding protein, galactokinase activity (EC 2.7.1.6)
Where:
  Gal = aldehydo-D-galactose
  Gal1P = alpha-D-galactose 1-phosphate
  GHMP kinases ATP-binding protein = any of GHMP kinases ATP-binding protein (LOC_OS03G61710.1) (Os03g0832600)
Next: step 2

Step 2: UTP--hexose-1-phosphate uridylyltransferase
Alpha-D-galactose 1-phosphate is converted to UDP-galactose by enzymatic activity of an unknown gene product.
Reaction: Gal1P + UTP → UDP-Gal + PPi
Location: cytosol
Where:
  UDP-Gal = UDP-alpha-D-galactose(2-)
Next: step 3

Step 3: UDP-glucose 4-epimerase
UDP-galactose is converted to UDP-D-glucose by enzymatic activity of UDP-glucose 4-epimerase.
Reaction: UDP-Gal → UDP-Glc
Location: cytosol
Catalyst: UDP-glucose 4-epimerase, UDP-glucose 4-epimerase activity (EC 5.1.3.2)
Where:
  UDP-Glc = UDP-alpha-D-glucose(2-)
  UDP-glucose 4-epimerase = any of UDP-glucose 4-epimerase (LOC_OS09G35800.1) (UGE-3), NAD dependent epimerase/dehydratase family protein (LOC_OS09G15420.1) (UGE-4), NAD dependent epimerase/dehydratase family protein (LOC_OS08G28730.1) (UGE-2)
Next: step 5, step 4, step 6

Step 4: UTP--glucose-1-phosphate uridylyltransferase
UDP-D-glucose is converted to alpha-D-glucose 1-phosphate by enzymatic activity of UTP--glucose-1-phosphate uridylyltransferase.
Reaction: PPi + UDP-Glc → G1P + UTP
Location: cytosol
Catalyst: UTP--glucose-1-phosphate uridylyltransferase, UTP:glucose-1-phosphate uridylyltransferase activity (EC 2.7.7.9)
Where:
  G1P = alpha-D-glucose 1-phosphate(2-)
  UTP--glucose-1-phosphate uridylyltransferase = any of UTP--glucose-1-phosphate uridylyltransferase (LOC_OS01G15910.1), UTP--glucose-1-phosphate uridylyltransferase (LOC_OS09G38030.1) (UGP)
Follows, from another pathway: Phosphoglucomutase
Next: step 5, step 3
Leads on, in another pathway, to: Phosphoglucomutase; Sucrose-phosphate synthase; Phosphoglucomutase (plastid stroma)

Step 5: Sucrose synthase
UDP-D-glucose is converted to sucrose by enzymatic activity of sucrose synthase.
Reaction: Fru + UDP-Glc → Suc + UDP
Location: cytosol
Catalyst: sucrose synthase, sucrose synthase activity (EC 2.4.1.13)
Where:
  Fru = D-fructose
  Suc = sucrose
  sucrose synthase = any of sucrose synthase (LOC_OS07G42490.1) (SUS3), sucrose synthase (LOC_OS04G24430.1) (SUS5), sucrose synthase (LOC_OS02G58480.1) (SUS6), sucrose synthase (LOC_OS04G17650.1) (SUS7), sucrose synthase (LOC_OS03G22120.1) (SUS4), sucrose synthase (LOC_OS03G28330.1) (SUS1), sucrose synthase (LOC_OS06G09450.1) (SUS2)
Next: step 4

Step 6: UDP-glucose 6-dehydrogenase
UDP-D-glucose is converted into UDP-D-glucuronate by enzymatic activity of UDP-glucose 6-dehydrogenase.
Reaction: UDP-Glc + H2O + 2 NAD+ → UDP-GlcA + 2 NADH
Location: cytosol
Catalyst: UDP-glucose 6-dehydrogenase, UDP-glucose 6-dehydrogenase activity (EC 1.1.1.22)
Where:
  UDP-GlcA = UDP-alpha-D-glucuronate(3-)
  UDP-glucose 6-dehydrogenase = any of UDP-glucose 6-dehydrogenase (LOC_OS12G25690.1) (UGD4), UDP-glucose 6-dehydrogenase (LOC_OS12G25700.1) (UGD5), UGD3
Leads on, in another pathway, to: UDP-glucuronate decarboxylase

Participating genes (16): LOC_OS01G15910, Os03g0832600, SUS1, SUS2, SUS3, SUS4, SUS5, SUS6, SUS7, UGD3, UGD4, UGD5, UGE-2, UGE-3, UGE-4, UGP

Pathway: Galactose degradation II
Plant Reactome R-OSA-1119452; GO: beta-D-galactose catabolic process via UDP-galactose, Leloir pathway (GO:0033499)

Part of: Carbohydrate metabolism

galactose degradation II
Developed by Gramene.org